KEL (Kell blood group, metallo-endopeptidase)
Signalling relations curated in SPIKE. Organism: Homo sapiens.

- Interacts with: XK (IP) [PMID 16189514]; EWSR1 (IP) [PMID 16189514, 16713569]